Pathway figure: Mechanism for the modulating effect of C22:6n-3 and uric acid on glucose metabolism
Paper: Interaction between Marine-Derived n-3 Long Chain Polyunsaturated Fatty Acids and Uric Acid on Glucose Metabolism and Risk of Type 2 Diabetes Mellitus: A Case-Control Study. Kelei Li, et al. Mar Drugs. 2015 Sep;13(9):5564-5578. PMC4584340, F5
Automatic matches of the figure's words to Homo sapiens gene names (unchecked): PDK1, AKT3, PIK3R6, AKT1, AKT2, IRS1, PIK3R4, PIK3R5, PIK3R3, PIK3CA, PIK3CD, PIK3CG, PIK3CB

Caption: Mechanism for the modulating effect of C22:6n-3 and uric acid on glucose metabolism. IRS-1, insulin receptor substrate 1; IR, insulin receptor; IGF-1R, insulin growth factor 1 receptor; Tyr, tyrosine; Ser, serine; PI3K, phosphatidylinositol 3-kinase; PIP3, phosphatidylinositol 3,4,5-trisphosphate; PDK1, 3-phosphatidylinositol-dependent kinase; AKT, protein kinase B; UA, uric acid. (1) β cell secreted insulin, and insulin combined with IR or IGF-1R; (2) the complex of insulin and IR lead to the Tyr-phosphorylation of IRS-1, and the Tyr-phosphorylated IRS-1 binds to PI3K; (3) the complex of Tyr-phosphorylated IRS-1 and PI3K generated PIP3, which recruited AKT, and AKT is activated by PDK1; (4) activated AKT increased the uptake of glucose; (5) AKT increased the synthesis of glycogen; (6) UA leads to the Ser-phosphorylation of IRS-1, and thus blocked the insulin signal pathway; (7) UA increases the secretion of insulin by β cell in T2DM subjects, and thus lowered blood glucose; (8) high blood glucose leads to osmotic diuresis, increases the clearance rate of UA, and decreases plasma UA level in sequence; (9) C22:6n-3 increases the expression of IRS-1, and in this way lowers blood glucose.
